Text mining of the figure suggests these Homo sapiens genes: CERK, BAK1, CUL1

Caption: Manipulation of plant cell ubiquitin pathway by bacterial pathogens. (A) Pseudomonas syringae uses the E3 effector AvrPtoB to suppress plant innate immunity responses. AvrPtoB targets the cytoplasmic domains of the receptor-like kinases (RLKs) FLS2 and CERK1 for degradation, preventing downstream signaling which activates plant programmed cell death (PCD) responses. AvrPtoB also prevents PCD by inhibiting the Rbs response; AvrPtoB binds and specifically ubiquitinates Fen kinase, promoting its degradation in a proteasome-dependent manner. (B) Agrobacterium tumefaciens translocates VirF, an F-box protein, into host cells to enable genetic transformation of the host cell. VirF can bind VIP1, a host protein incorporated into the T-complex by bacterial effector VirE2. VirF through binding ASK1 is incorporated into an SCF complex. Consequently, VIP1 is ubiquitinated by the SCF complex and it and any bound VirE2 are targeted for proteasomal degradation. This is proposed to release T-DNA from the DNA–protein complex, allowing it to be integrated into the host chromatin, completing transformation.
Paper: Interactions of Bacterial Proteins with Host Eukaryotic Ubiquitin Pathways. Charlotte Averil Perrett, et al. Front Microbiol. 2011;2:143. PMC3131157, Figure 6
Pathway figure: Manipulation of plant cell ubiquitin pathway by bacterial pathogens
